C1b-C2b:*-*:C1b+C1b-C1b+C2b; C1b-C2b:*-*:C1b+C1b-C1b+C2b
KEGG reaction class RC00917 (atom-type changes at the reaction centre, the different atoms and the matched atoms)

Substrate-product pairs
- Palmitoyl-CoA / Palmitoleoyl-CoA
- Palmitoyl-CoA / Sapienoyl-CoA
- N-Acylsphingosine / (4E,8E)-Sphinga-4,8-dienine ceramide
- Stearoyl-CoA / Oleoyl-CoA
- Oleoyl-CoA / Linoleoyl-CoA
- Oleoyl-CoA / (6Z,9Z)-Octadecadienoyl-CoA
- Oleoyl-[acyl-carrier protein] / Octadecanoyl-[acyl-carrier protein]
- 1-Acyl-2-oleoyl-sn-glycero-3-phosphocholine / 1-Acyl-2-linoleoyl-sn-glycero-3-phosphocholine
- Linoleate / (6Z,9Z,12Z)-Octadecatrienoic acid
- Eicosanoyl-CoA / (Z)-Icos-5-enoyl-CoA
- Linoleoyl-CoA / gamma-Linolenoyl-CoA
- Linoleoyl-CoA / (9Z,12Z,15Z)-Octadecatrienoyl-CoA
- Arachidonyl-CoA / 8,11,14-Eicosatrienoyl-CoA
- Tetradecanoyl-CoA / (E)-11-Tetradecenoyl-CoA
- Tetradecanoyl-CoA / (Z)-11-Tetradecenoyl-CoA
- 8,11,14-Eicosatrienoyl-CoA / (11Z,14Z)-Icosadienoyl-CoA
- Hexadecanoyl-[acp] / Hexadecenoyl-[acyl-carrier protein]
- Hexadecanoyl-[acp] / (4Z)-Hexadec-4-enoyl-[acyl-carrier protein]
- Hexadecanoyl-[acp] / (6Z)-Hexadec-6-enoyl-[acyl-carrier protein]
- (9Z,12Z,15Z)-Octadecatrienoic acid / Stearidonic acid
- Phytoceramide / (4R,8E)-4-Hydroxysphing-8-enine ceramide
- Phytoceramide / (4R,8Z)-4-Hydroxysphing-8-enine ceramide
- (9Z,12Z,15Z)-Octadecatrienoyl-CoA / (6Z,9Z,12Z,15Z)-Octadecatetraenoyl-CoA
- (8Z,11Z,14Z,17Z)-Icosatetraenoyl-CoA / (5Z,8Z,11Z,14Z,17Z)-Icosapentaenoyl-CoA
- (8Z,11Z,14Z,17Z)-Icosatetraenoyl-CoA / (11Z,14Z,17Z)-Icosatrienoyl-CoA
- (9Z,12Z,15Z,18Z,21Z)-Tetracosapentaenoyl-CoA / (6Z,9Z,12Z,15Z,18Z,21Z)-Tetracosahexaenoyl-CoA
- (9Z,12Z,15Z,18Z)-Tetracosatetraenoyl-CoA / (6Z,9Z,12Z,15Z,18Z)-Tetracosapentaenoyl-CoA
- (11Z,14Z,17Z)-Icosatrienoyl-CoA / (5Z,11Z,14Z,17Z)-Icosa-5,11,14,17-tetraenoyl-CoA
- (11Z,14Z)-Icosadienoyl-CoA / (5Z,11Z,14Z)-Icosa-5,11,14-trienoyl-CoA
- Icosenoyl-CoA / (8Z,11Z)-Icosadienoyl-CoA
- (9Z,12Z)-Hexadeca-9,12-dienoyl-CoA / Palmitoleoyl-CoA
- Linoleoyl-[glycerolipid] / Pinolenoyl-[glycerolipid]
- Linoleoyl-[glycerolipid] / alpha-Linolenoyl-[glycerolipid]
- Linoleoyl-[glycerolipid] / gamma-Linolenoyl-[glycerolipid]
- alpha-Linolenoyl-[glycerolipid] / Coniferonoyl-[glycerolipid]
- alpha-Linolenoyl-[glycerolipid] / Stearidonoyl-[glycerolipid]
- (8Z,11Z)-Icosadienoyl-CoA / (5Z,8Z,11Z)-Icosatrienoyl-CoA
- 1-Hexacosanoyl-2-acyl-[phosphoglycerolipid] / 1-[(17Z)-Hexacos-17-enoyl]-2-acyl-[phosphoglycerolipid]
- 1-Tetracosanoyl-2-acyl-[phosphoglycerolipid] / 1-[(15Z)-Tetracos-15-enoyl]-2-acyl-[phosphoglycerolipid]

Reactions
- Stearoyl-CoA + 2 Ferrocytochrome b5 + Oxygen + 2 H+ <=> Oleoyl-CoA + 2 Ferricytochrome b5 + 2 H2O (R02222)
- Octadecanoyl-[acyl-carrier protein] + 2 Reduced ferredoxin + Oxygen + 2 H+ <=> Oleoyl-[acyl-carrier protein] + 2 Oxidized ferredoxin + 2 H2O (R03370)
- 1-Acyl-2-oleoyl-sn-glycero-3-phosphocholine + NAD+ <=> 1-Acyl-2-linoleoyl-sn-glycero-3-phosphocholine + NADH + H+ (R03475)
- Linoleoyl-CoA + 2 Ferrocytochrome b5 + Oxygen + 2 H+ <=> gamma-Linolenoyl-CoA + 2 Ferricytochrome b5 + 2 H2O (R03814)
- Tetradecanoyl-CoA + NADH + Oxygen + H+ <=> (E)-11-Tetradecenoyl-CoA + NAD+ + 2 H2O (R05321)
- Tetradecanoyl-CoA + NADH + Oxygen + H+ <=> (Z)-11-Tetradecenoyl-CoA + NAD+ + 2 H2O (R05322)
- Linoleate + 2 Reduced ferredoxin + Oxygen + 2 H+ <=> (6Z,9Z,12Z)-Octadecatrienoic acid + 2 Oxidized ferredoxin + 2 H2O (R07063)
- Tetradecanoyl-CoA + NADPH + H+ + Oxygen <=> (E)-11-Tetradecenoyl-CoA + NADP+ + 2 H2O (R07216)
- Tetradecanoyl-CoA + NADPH + H+ + Oxygen <=> (Z)-11-Tetradecenoyl-CoA + NADP+ + 2 H2O (R07217)
- (9Z,12Z,15Z)-Octadecatrienoic acid + Reduced acceptor + Oxygen <=> Stearidonic acid + Acceptor + 2 H2O (R07861)
- (9Z,12Z,15Z)-Octadecatrienoyl-CoA + 2 Ferrocytochrome b5 + Oxygen + 2 H+ <=> (6Z,9Z,12Z,15Z)-Octadecatetraenoyl-CoA + 2 Ferricytochrome b5 + 2 H2O (R07933)
- Hexadecanoyl-[acp] + 2 Reduced ferredoxin + Oxygen + 2 H+ <=> Hexadecenoyl-[acyl-carrier protein] + 2 Oxidized ferredoxin + 2 H2O (R08161)
- Eicosanoyl-CoA + Ferrocytochrome b5 + Oxygen + 2 H+ <=> (Z)-Icos-5-enoyl-CoA + Ferricytochrome b5 + 2 H2O (R10926)
- N-Acylsphingosine + 2 Ferrocytochrome b5 + Oxygen + 2 H+ <=> (4E,8E)-Sphinga-4,8-dienine ceramide + 2 Ferricytochrome b5 + 2 H2O (R11005)
- Phytoceramide + 2 Ferrocytochrome b5 + Oxygen + 2 H+ <=> (4R,8E)-4-Hydroxysphing-8-enine ceramide + 2 Ferricytochrome b5 + 2 H2O (R11009)
- Phytoceramide + 2 Ferrocytochrome b5 + Oxygen + 2 H+ <=> (4R,8Z)-4-Hydroxysphing-8-enine ceramide + 2 Ferricytochrome b5 + 2 H2O (R11010)
- Oleoyl-CoA + 2 Ferrocytochrome b5 + Oxygen + 2 H+ <=> Linoleoyl-CoA + 2 Ferricytochrome b5 + 2 H2O (R11043)
- Palmitoleoyl-CoA + 2 Ferrocytochrome b5 + Oxygen + 2 H+ <=> (9Z,12Z)-Hexadeca-9,12-dienoyl-CoA + 2 Ferricytochrome b5 + 2 H2O (R11044)
- (11Z,14Z)-Icosadienoyl-CoA + Reduced acceptor + Oxygen <=> (5Z,11Z,14Z)-Icosa-5,11,14-trienoyl-CoA + Acceptor + 2 H2O (R11057)
- (11Z,14Z,17Z)-Icosatrienoyl-CoA + Reduced acceptor + Oxygen <=> (5Z,11Z,14Z,17Z)-Icosa-5,11,14,17-tetraenoyl-CoA + Acceptor + 2 H2O (R11058)
- 8,11,14-Eicosatrienoyl-CoA + 2 Ferrocytochrome b5 + Oxygen + 2 H+ <=> Arachidonyl-CoA + 2 Ferricytochrome b5 + 2 H2O (R11059)
- (8Z,11Z,14Z,17Z)-Icosatetraenoyl-CoA + 2 Ferrocytochrome b5 + Oxygen + 2 H+ <=> (5Z,8Z,11Z,14Z,17Z)-Icosapentaenoyl-CoA + 2 Ferricytochrome b5 + 2 H2O (R11060)
- Hexadecanoyl-[acp] + 2 Reduced ferredoxin + Oxygen + 2 H+ <=> (4Z)-Hexadec-4-enoyl-[acyl-carrier protein] + 2 Oxidized ferredoxin + 2 H2O (R11108)
- Hexadecanoyl-[acp] + 2 Reduced ferredoxin + Oxygen + 2 H+ <=> (6Z)-Hexadec-6-enoyl-[acyl-carrier protein] + 2 Oxidized ferredoxin + 2 H2O (R11109)
- (9Z,12Z,15Z,18Z,21Z)-Tetracosapentaenoyl-CoA + 2 Ferrocytochrome b5 + Oxygen + 2 H+ <=> (6Z,9Z,12Z,15Z,18Z,21Z)-Tetracosahexaenoyl-CoA + 2 Ferricytochrome b5 + 2 H2O (R11110)
- (9Z,12Z,15Z,18Z)-Tetracosatetraenoyl-CoA + 2 Ferrocytochrome b5 + Oxygen + 2 H+ <=> (6Z,9Z,12Z,15Z,18Z)-Tetracosapentaenoyl-CoA + 2 Ferricytochrome b5 + 2 H2O (R11111)
- Linoleoyl-[glycerolipid] + 2 Ferrocytochrome b5 + Oxygen + 2 H+ <=> Pinolenoyl-[glycerolipid] + 2 Ferricytochrome b5 + 2 H2O (R11644)
- alpha-Linolenoyl-[glycerolipid] + 2 Ferrocytochrome b5 + Oxygen + 2 H+ <=> Coniferonoyl-[glycerolipid] + 2 Ferricytochrome b5 + 2 H2O (R11645)
- Stearoyl-CoA + NADPH + H+ + Oxygen <=> Oleoyl-CoA + NADP+ + 2 H2O (R12048)
- Oleoyl-CoA + 2 Ferrocytochrome b5 + Oxygen + 2 H+ <=> (6Z,9Z)-Octadecadienoyl-CoA + 2 Ferricytochrome b5 + 2 H2O (R12167)
- Icosenoyl-CoA + 2 Ferrocytochrome b5 + Oxygen + 2 H+ <=> (8Z,11Z)-Icosadienoyl-CoA + 2 Ferricytochrome b5 + 2 H2O (R12168)
- (8Z,11Z)-Icosadienoyl-CoA + 2 Ferrocytochrome b5 + Oxygen + 2 H+ <=> (5Z,8Z,11Z)-Icosatrienoyl-CoA + 2 Ferricytochrome b5 + 2 H2O (R12169)
- (11Z,14Z,17Z)-Icosatrienoyl-CoA + 2 Ferrocytochrome b5 + Oxygen + 2 H+ <=> (8Z,11Z,14Z,17Z)-Icosatetraenoyl-CoA + 2 Ferricytochrome b5 + 2 H2O (R12170)
- (11Z,14Z)-Icosadienoyl-CoA + 2 Ferrocytochrome b5 + Oxygen + 2 H+ <=> 8,11,14-Eicosatrienoyl-CoA + 2 Ferricytochrome b5 + 2 H2O (R12171)
- Palmitoyl-CoA + 2 Ferrocytochrome b5 + Oxygen + 2 H+ <=> Sapienoyl-CoA + 2 Ferricytochrome b5 + 2 H2O (R12172)
- Palmitoyl-CoA + 2 Ferrocytochrome b5 + Oxygen + 2 H+ <=> Palmitoleoyl-CoA + 2 Ferricytochrome b5 + 2 H2O (R12173)
- Linoleoyl-CoA + 2 Ferrocytochrome b5 + Oxygen + 2 H+ <=> (9Z,12Z,15Z)-Octadecatrienoyl-CoA + 2 Ferricytochrome b5 + 2 H2O (R12205)
- 1-Hexacosanoyl-2-acyl-[phosphoglycerolipid] + 2 Ferrocytochrome b5 + Oxygen + 2 H+ <=> 1-[(17Z)-Hexacos-17-enoyl]-2-acyl-[phosphoglycerolipid] + 2 Ferricytochrome b5 + 2 H2O (R12233)
- 1-Tetracosanoyl-2-acyl-[phosphoglycerolipid] + 2 Ferrocytochrome b5 + Oxygen + 2 H+ <=> 1-[(15Z)-Tetracos-15-enoyl]-2-acyl-[phosphoglycerolipid] + 2 Ferricytochrome b5 + 2 H2O (R12234)
- Linoleoyl-[glycerolipid] + 2 Ferrocytochrome b5 + Oxygen + 2 H+ <=> alpha-Linolenoyl-[glycerolipid] + 2 Ferricytochrome b5 + 2 H2O (R12416)
- alpha-Linolenoyl-[glycerolipid] + 2 Ferrocytochrome b5 + Oxygen + 2 H+ <=> Stearidonoyl-[glycerolipid] + 2 Ferricytochrome b5 + 2 H2O (R13058)
- Linoleoyl-[glycerolipid] + 2 Ferrocytochrome b5 + Oxygen + 2 H+ <=> gamma-Linolenoyl-[glycerolipid] + 2 Ferricytochrome b5 + 2 H2O (R13059)

Pathways
- Fatty acid biosynthesis (rn00061)
- Linoleic acid metabolism (rn00591)
- alpha-Linolenic acid metabolism (rn00592)
- Biosynthesis of unsaturated fatty acids (rn01040)
- Metabolic pathways (rn01100)
- Biosynthesis of secondary metabolites (rn01110)
- Fatty acid metabolism (rn01212)

Orthologs
- stearoyl-CoA desaturase (Delta-9 desaturase) [EC:1.14.19.1] (K00507)
- linoleoyl-CoA desaturase [EC:1.14.19.3] (K00508)
- acyl-[acyl-carrier protein] desaturase [EC:1.14.19.2 1.14.19.11 1.14.19.26] (K03921)
- acyl-[acyl-carrier protein] desaturase [EC:1.14.19.2 1.14.19.-] (K03922)
- acyl-CoA (8-3)-desaturase (Delta-5 desaturase) [EC:1.14.19.44] (K10224)
- acyl-CoA 6-desaturase (Delta-6 desaturase) [EC:1.14.19.3] (K10226)
- omega-6 fatty acid desaturase / acyl-lipid omega-6 desaturase (Delta-12 desaturase) [EC:1.14.19.6 1.14.19.22] (K10256)
- acyl-lipid Delta6-acetylenase / acyl-lipid (9-3)-desaturase [EC:1.14.19.38 1.14.19.47] (K21737)
- NADPH-dependent stearoyl-CoA 9-desaturase [EC:1.14.19.-] (K22769)
- stearoyl-CoA 9-desaturase NADPH oxidoreductase (K22770)
- bifunctional Delta-12/omega-3 fatty acid desaturase [EC:1.14.19.6 1.14.19.-] (K22993)
- omega-3 fatty acid desaturase (Delta-15 desaturase) [EC:1.14.19.-] (K23006)
